PASNet: pathway-associated sparse deep neural network for prognosis prediction from high-throughput data. Jie Hao, et al. BMC Bioinformatics. 2018;19:510. PMC6296065

Automatic matches of the figure's words to Homo sapiens gene names (unchecked): GDF1, GDF2, GDF5, BMP10, GDF7, BMP8B, BMP2, BMP3, BMP4, BMP7, GDF6, BMP5, BMP6, BMP8A, BMP1, NMUR1, GDF3, BMP15
